PHKB
Organism: Homo sapiens
Identifier: Q93100
Protein name: Phosphorylase b kinase regulatory subunit beta

Regulation collected from pathway and interaction resources:
- Signalling regulators without a cited paper, each inhibits PHKB: PPP1CA, PPP1CB, PPP1CC, PPP1R3A, PPP1R3B, PPP1R3C, PPP1R3D [Wang]
- hsa-miR-15a-5p targets the mRNA of PHKB [miRecords; PMID 18362358]
- hsa-miR-16 targets the mRNA of PHKB [miRecords; PMID 18362358]
- Binding partners, no direction known: ADISSP [HPRD, SPIKE; PMID 16189514]; CALM1 [BioGRID, Wang; PMID 2853949]; CALM3 [HINT, Wang; PMID 2853949, 33961781, 35271311]; HNRNPC [HPRD, SPIKE; PMID 16189514]; PHKA2 [HINT, HuRI; PMID 33961781]

Intercellular roles and location: intracellular, plasma membrane